spiroxamine
Homo sapiens, Comparative Toxicogenomics Database, MeSH C510887

Spiroxamine results in increased activity of protein:
- NR3C1 (PMID 20143881)

Effects on cell and tissue processes:
- spiroxamine results in increased cellular response to DNA damage stimulus, in Hep G2 Cells (PMID 19591892)
